Doxorubicin (part 10 of 15)
Rattus norvegicus, Comparative Toxicogenomics Database, MeSH D004317

- Catechin inhibits the reaction [Doxorubicin results in increased creatine kinase activity], in Serum (PMID 34427160)
- Chitosan analog inhibits the reaction [Doxorubicin results in increased creatine kinase activity], in Serum (PMID 30928397)
- corilagin inhibits the reaction [Doxorubicin results in increased creatine kinase activity], in Serum (PMID 34605098)
- Doxorubicin results in decreased creatine kinase activity, in Myocardium (PMID 34358621)
- Doxorubicin results in increased creatine kinase activity, in Serum (PMID 22666520, 26721193, 26818447)
- Doxorubicin results in increased creatine kinase activity, in Plasma (PMID 31830546)
- geraniol inhibits the reaction [Doxorubicin results in increased creatine kinase activity], in Serum (PMID 34343525)
- Metformin inhibits the reaction [Doxorubicin results in increased creatine kinase activity], in Serum (PMID 22666520, 26818447)
- Phosphocreatine inhibits the reaction [Doxorubicin results in decreased creatine kinase activity], in Myocardium (PMID 34358621)
- Proanthocyanidins inhibits the reaction [Doxorubicin results in increased creatine kinase activity], in Serum (PMID 33484087)
- Sitagliptin Phosphate inhibits the reaction [Doxorubicin results in increased creatine kinase activity], in Serum (PMID 26818447)
- Trimetazidine inhibits the reaction [Doxorubicin results in increased creatine kinase activity], in Serum (PMID 33704910)
- anethole inhibits the reaction [[Doxorubicin affects creatinine metabolic process] which results in increased abundance of Creatinine], in Serum (PMID 39029857)
- Betaine inhibits the reaction [[Doxorubicin affects creatinine metabolic process] which results in increased abundance of Creatinine], in Serum (PMID 37840533)
- Cholecalciferol inhibits the reaction [[Doxorubicin affects creatinine metabolic process] which results in increased abundance of Creatinine], in Serum (PMID 32812453)
- Doxorubicin affects creatinine metabolic process, in Serum (PMID 31830546, 32812453, 33827303)
- [Doxorubicin affects creatinine metabolic process] which results in increased abundance of Creatinine, in Serum (PMID 19558898, 31830546, 32812453)
- Doxorubicin results in decreased creatinine metabolic process, in Kidney (PMID 25411067)
- Doxorubicin results in decreased creatinine metabolic process, in Serum (PMID 31376360)
- [Doxorubicin results in decreased creatinine metabolic process] which results in increased abundance of Creatinine, in Serum (PMID 31376360)
- Fenofibrate inhibits the reaction [[Doxorubicin affects creatinine metabolic process] which results in increased abundance of Creatinine], in Serum (PMID 36988379)
- Fenofibrate promotes the reaction [Pioglitazone inhibits the reaction [[Doxorubicin affects creatinine metabolic process] which results in increased abundance of Creatinine]], in Serum (PMID 36988379)
- Glycyrrhizic Acid inhibits the reaction [[Doxorubicin affects creatinine metabolic process] which results in increased abundance of Creatinine], in Serum (PMID 19558898)
- Luteolin inhibits the reaction [[Doxorubicin affects creatinine metabolic process] which results in increased abundance of Creatinine], in Serum (PMID 33827303)
- Nicorandil inhibits the reaction [Doxorubicin results in decreased creatinine metabolic process], in Serum (PMID 31376360)
- Nicorandil inhibits the reaction [[Doxorubicin results in decreased creatinine metabolic process] which results in increased abundance of Creatinine], in Serum (PMID 31376360)
- paricalcitol inhibits the reaction [[Doxorubicin affects creatinine metabolic process] which results in increased abundance of Creatinine], in Serum (PMID 32812453)
- Phosphocreatine inhibits the reaction [[Doxorubicin affects creatinine metabolic process] which results in increased abundance of Creatinine], in Serum (PMID 39043266)
- Pioglitazone inhibits the reaction [[Doxorubicin affects creatinine metabolic process] which results in increased abundance of Creatinine], in Serum (PMID 36988379)
- Pioglitazone promotes the reaction [Fenofibrate inhibits the reaction [[Doxorubicin affects creatinine metabolic process] which results in increased abundance of Creatinine]], in Serum (PMID 36988379)
- Quercetin inhibits the reaction [Doxorubicin results in decreased creatinine metabolic process], in Kidney (PMID 25411067)
- Doxorubicin results in increased cysteine-type endopeptidase activity, in Heart, Myoblasts, Cell Line (PMID 31307187)
- paeonol affects the reaction [Doxorubicin results in increased cysteine-type endopeptidase activity], in Heart, Myoblasts, Cell Line (PMID 31307187)
- corilagin inhibits the reaction [Doxorubicin results in decreased cytochrome-c oxidase activity], in Heart, Mitochondria (PMID 34605098)
- Doxorubicin results in decreased cytochrome-c oxidase activity, in Heart, Mitochondria (PMID 34605098)
- 1,2-Dihydroxybenzene-3,5-Disulfonic Acid Disodium Salt promotes the reaction [Doxorubicin inhibits the reaction [[9,10-Dimethyl-1,2-benzanthracene results in increased detection of oxidative stress] which results in decreased abundance of Glutathione]], in Mammary Glands, Animal (PMID 39214269)
- 1,2-Dihydroxybenzene-3,5-Disulfonic Acid Disodium Salt promotes the reaction [Doxorubicin inhibits the reaction [[9,10-Dimethyl-1,2-benzanthracene results in increased detection of oxidative stress] which results in increased abundance of 4-hydroxy-2-nonenal]], in Mammary Glands, Animal (PMID 39214269)
- 1,2-Dihydroxybenzene-3,5-Disulfonic Acid Disodium Salt promotes the reaction [Doxorubicin inhibits the reaction [[9,10-Dimethyl-1,2-benzanthracene results in increased detection of oxidative stress] which results in increased abundance of Malondialdehyde]], in Mammary Glands, Animal (PMID 39214269)
- 1,2-Dihydroxybenzene-3,5-Disulfonic Acid Disodium Salt promotes the reaction [Doxorubicin inhibits the reaction [[9,10-Dimethyl-1,2-benzanthracene results in increased detection of oxidative stress] which results in increased abundance of Reactive Oxygen Species]], in Mammary Glands, Animal (PMID 39214269)
- 3,4-dihydroxyphenylethanol inhibits the reaction [Doxorubicin results in increased detection of oxidative stress], in Heart (PMID 24727461)
- [9,10-Dimethyl-1,2-benzanthracene co-treated with 1,2-Dihydroxybenzene-3,5-Disulfonic Acid Disodium Salt] inhibits the reaction [[Doxorubicin results in increased detection of oxidative stress] which results in decreased abundance of Glutathione], in Heart (PMID 39214269)
- [9,10-Dimethyl-1,2-benzanthracene co-treated with 1,2-Dihydroxybenzene-3,5-Disulfonic Acid Disodium Salt] inhibits the reaction [[Doxorubicin results in increased detection of oxidative stress] which results in increased abundance of 4-hydroxy-2-nonenal], in Heart (PMID 39214269)
- [9,10-Dimethyl-1,2-benzanthracene co-treated with 1,2-Dihydroxybenzene-3,5-Disulfonic Acid Disodium Salt] inhibits the reaction [[Doxorubicin results in increased detection of oxidative stress] which results in increased abundance of Malondialdehyde], in Heart (PMID 39214269)
- [9,10-Dimethyl-1,2-benzanthracene co-treated with 1,2-Dihydroxybenzene-3,5-Disulfonic Acid Disodium Salt] inhibits the reaction [[Doxorubicin results in increased detection of oxidative stress] which results in increased abundance of Reactive Oxygen Species], in Heart (PMID 39214269)
- [9,10-Dimethyl-1,2-benzanthracene co-treated with Doxorubicin] results in increased detection of oxidative stress, in Heart (PMID 39214269)
- [[9,10-Dimethyl-1,2-benzanthracene co-treated with Doxorubicin] results in increased detection of oxidative stress] which results in decreased abundance of Glutathione, in Heart (PMID 39214269)
- [[9,10-Dimethyl-1,2-benzanthracene co-treated with Doxorubicin] results in increased detection of oxidative stress] which results in increased abundance of Malondialdehyde, in Heart (PMID 39214269)
- alamandine inhibits the reaction [[Doxorubicin results in increased detection of oxidative stress] which results in increased abundance of Malondialdehyde], in Serum (PMID 33882726)
- alamandine inhibits the reaction [[Doxorubicin results in increased detection of oxidative stress] which results in increased abundance of Malondialdehyde], in Myocardium (PMID 33882726)
- allyl isothiocyanate inhibits the reaction [[Doxorubicin results in increased detection of oxidative stress] which results in decreased abundance of Glutathione], in Heart (PMID 34635025)
- allyl isothiocyanate inhibits the reaction [[Doxorubicin results in increased detection of oxidative stress] which results in decreased superoxide dismutase activity], in Heart (PMID 34635025)
- allyl isothiocyanate inhibits the reaction [[Doxorubicin results in increased detection of oxidative stress] which results in increased abundance of Malondialdehyde], in Heart (PMID 34635025)
- allyl isothiocyanate inhibits the reaction [[Doxorubicin results in increased detection of oxidative stress] which results in increased abundance of Nitric Oxide], in Heart (PMID 34635025)
- anethole inhibits the reaction [[Doxorubicin results in increased detection of oxidative stress] which results in decreased abundance of Glutathione], in Heart (PMID 39029857)
- anethole inhibits the reaction [[Doxorubicin results in increased detection of oxidative stress] which results in decreased abundance of Glutathione], in Kidney (PMID 39029857)
- anethole inhibits the reaction [[Doxorubicin results in increased detection of oxidative stress] which results in decreased glutathione peroxidase activity], in Heart (PMID 39029857)
- anethole inhibits the reaction [[Doxorubicin results in increased detection of oxidative stress] which results in decreased glutathione peroxidase activity], in Kidney (PMID 39029857)
- anethole inhibits the reaction [[Doxorubicin results in increased detection of oxidative stress] which results in decreased superoxide dismutase activity], in Heart (PMID 39029857)
- anethole inhibits the reaction [[Doxorubicin results in increased detection of oxidative stress] which results in decreased superoxide dismutase activity], in Kidney (PMID 39029857)
- anethole inhibits the reaction [[Doxorubicin results in increased detection of oxidative stress] which results in increased abundance of Malondialdehyde], in Heart (PMID 39029857)
- anethole inhibits the reaction [[Doxorubicin results in increased detection of oxidative stress] which results in increased abundance of Malondialdehyde], in Kidney (PMID 39029857)
- Betaine inhibits the reaction [[Doxorubicin results in increased detection of oxidative stress] which results in increased abundance of Malondialdehyde], in Kidney (PMID 37840533)
- Betaine inhibits the reaction [[Doxorubicin results in increased detection of oxidative stress] which results in increased abundance of Malondialdehyde], in Serum (PMID 38651543)
- Betaine inhibits the reaction [[Doxorubicin results in increased detection of oxidative stress] which results in increased abundance of Nitrites], in Kidney (PMID 37840533)
- Betaine inhibits the reaction [[Doxorubicin results in increased detection of oxidative stress] which results in increased abundance of Nitrites], in Serum (PMID 38651543)
- betanin inhibits the reaction [[Doxorubicin results in increased detection of oxidative stress] which results in increased secretion of Malondialdehyde], in Myocytes, Cardiac, Cells, Cultured (PMID 34105389)
- Catechin inhibits the reaction [[Doxorubicin results in increased detection of oxidative stress] which results in increased abundance of Hydrogen Peroxide], in Heart (PMID 34427160)
- Catechin inhibits the reaction [[Doxorubicin results in increased detection of oxidative stress] which results in increased abundance of Malondialdehyde], in Heart (PMID 34427160)
- Catechin inhibits the reaction [[Doxorubicin results in increased detection of oxidative stress] which results in increased abundance of Nitrogen Oxides], in Heart (PMID 34427160)
- citronellal inhibits the reaction [[Doxorubicin results in increased detection of oxidative stress] which results in decreased abundance of Glutathione], in Heart (PMID 34813134)
- citronellal inhibits the reaction [[Doxorubicin results in increased detection of oxidative stress] which results in increased abundance of Malondialdehyde], in Heart (PMID 34813134)
- corilagin inhibits the reaction [[Doxorubicin results in increased detection of oxidative stress] which results in increased abundance of Lipid Peroxides], in Heart, Mitochondria (PMID 34605098)
- corilagin inhibits the reaction [[Doxorubicin results in increased detection of oxidative stress] which results in increased abundance of Malondialdehyde], in Heart, Mitochondria (PMID 34605098)
- corilagin inhibits the reaction [[Doxorubicin results in increased detection of oxidative stress] which results in increased abundance of Thiobarbituric Acid Reactive Substances], in Heart, Mitochondria (PMID 34605098)
- dapagliflozin inhibits the reaction [[Doxorubicin results in increased detection of oxidative stress] which results in decreased abundance of Glutathione], in Heart (PMID 38997059)
- dapagliflozin inhibits the reaction [[Doxorubicin results in increased detection of oxidative stress] which results in increased abundance of Malondialdehyde], in Heart (PMID 38997059)
- dapagliflozin inhibits the reaction [[Doxorubicin results in increased detection of oxidative stress] which results in increased abundance of Nitrites], in Heart (PMID 38997059)
- Doxorubicin affects detection of oxidative stress, in Heart (PMID 35137609)
- [Doxorubicin affects detection of oxidative stress] which results in increased abundance of Malondialdehyde, in Heart (PMID 35137609)
- [[Doxorubicin co-treated with 9,10-Dimethyl-1,2-benzanthracene] results in increased detection of oxidative stress] which results in increased abundance of 4-hydroxy-2-nonenal, in Heart (PMID 39214269)
- Doxorubicin inhibits the reaction [[9,10-Dimethyl-1,2-benzanthracene results in increased detection of oxidative stress] which results in decreased abundance of Glutathione], in Mammary Glands, Animal (PMID 39214269)
- Doxorubicin inhibits the reaction [[9,10-Dimethyl-1,2-benzanthracene results in increased detection of oxidative stress] which results in increased abundance of 4-hydroxy-2-nonenal], in Mammary Glands, Animal (PMID 39214269)
- Doxorubicin inhibits the reaction [[9,10-Dimethyl-1,2-benzanthracene results in increased detection of oxidative stress] which results in increased abundance of Malondialdehyde], in Mammary Glands, Animal (PMID 39214269)
- Doxorubicin inhibits the reaction [[9,10-Dimethyl-1,2-benzanthracene results in increased detection of oxidative stress] which results in increased abundance of Reactive Oxygen Species], in Mammary Glands, Animal (PMID 39214269)
- Doxorubicin promotes the reaction [1,2-Dihydroxybenzene-3,5-Disulfonic Acid Disodium Salt inhibits the reaction [[9,10-Dimethyl-1,2-benzanthracene results in increased detection of oxidative stress] which results in decreased abundance of Glutathione]], in Mammary Glands, Animal (PMID 39214269)
- Doxorubicin promotes the reaction [1,2-Dihydroxybenzene-3,5-Disulfonic Acid Disodium Salt inhibits the reaction [[9,10-Dimethyl-1,2-benzanthracene results in increased detection of oxidative stress] which results in increased abundance of Malondialdehyde]], in Mammary Glands, Animal (PMID 39214269)
- Doxorubicin results in increased detection of oxidative stress, in Heart (PMID 24727461, 34427160, 34635025)
- Doxorubicin results in increased detection of oxidative stress, in Serum (PMID 26721193, 33882726, 38651543)
- Doxorubicin results in increased detection of oxidative stress, in Testis (PMID 32394736, 34933056)
- Doxorubicin results in increased detection of oxidative stress, in Heart, Mitochondria (PMID 34605098)
- Doxorubicin results in increased detection of oxidative stress, in Myocardium, Cell Line (PMID 37030624)
- Doxorubicin results in increased detection of oxidative stress, in Myocytes, Cardiac, Cells, Cultured (PMID 34105389, 36639017)
- Doxorubicin results in increased detection of oxidative stress, in Myocardium (PMID 33882726)
- Doxorubicin results in increased detection of oxidative stress, in Kidney (PMID 36988379, 37840533, 39029857)
- Doxorubicin results in increased detection of oxidative stress, in Myocytes, Cardiac, Cell Line (PMID 39089415)
- [Doxorubicin results in increased detection of oxidative stress] which results in decreased abundance of Glutathione, in Heart (PMID 34635025, 34813134, 36270296)
- [Doxorubicin results in increased detection of oxidative stress] which results in decreased abundance of Glutathione, in Myocytes, Cardiac, Cells, Cultured (PMID 36639017)
- [Doxorubicin results in increased detection of oxidative stress] which results in decreased abundance of Glutathione, in Kidney (PMID 36988379, 39029857, 39043266)
- [Doxorubicin results in increased detection of oxidative stress] which results in decreased abundance of Glutathione, in Myocytes, Cardiac, Cell Line (PMID 39089415)
- [Doxorubicin results in increased detection of oxidative stress] which results in decreased glutathione peroxidase activity, in Heart (PMID 39029857)
- [Doxorubicin results in increased detection of oxidative stress] which results in decreased glutathione peroxidase activity, in Kidney (PMID 39029857)
- [Doxorubicin results in increased detection of oxidative stress] which results in decreased superoxide dismutase activity, in Heart (PMID 34635025, 38997059, 39029857)
- [Doxorubicin results in increased detection of oxidative stress] which results in decreased superoxide dismutase activity, in Kidney (PMID 39029857)
- [Doxorubicin results in increased detection of oxidative stress] which results in increased abundance of 4-hydroxy-2-nonenal, in Testis (PMID 34933056)
- [Doxorubicin results in increased detection of oxidative stress] which results in increased abundance of 4-hydroxy-2-nonenal, in Heart (PMID 39214269)
- [Doxorubicin results in increased detection of oxidative stress] which results in increased abundance of 8-Hydroxy-2'-Deoxyguanosine, in Testis (PMID 34933056)
- [Doxorubicin results in increased detection of oxidative stress] which results in increased abundance of 8-Hydroxy-2'-Deoxyguanosine, in Kidney (PMID 36988379)
- [Doxorubicin results in increased detection of oxidative stress] which results in increased abundance of Hydrogen Peroxide, in Heart (PMID 34427160)
- [Doxorubicin results in increased detection of oxidative stress] which results in increased abundance of Hydrogen Peroxide, in Myocytes, Cardiac, Cell Line (PMID 39089415)
- [Doxorubicin results in increased detection of oxidative stress] which results in increased abundance of Lipid Peroxides, in Heart, Mitochondria (PMID 34605098)
- [Doxorubicin results in increased detection of oxidative stress] which results in increased abundance of Malondialdehyde, in Heart, Mitochondria (PMID 34605098)
- [Doxorubicin results in increased detection of oxidative stress] which results in increased abundance of Malondialdehyde, in Heart (PMID 34427160, 34635025, 34813134)
- [Doxorubicin results in increased detection of oxidative stress] which results in increased abundance of Malondialdehyde, in Myocardium, Cell Line (PMID 37030624)
- [Doxorubicin results in increased detection of oxidative stress] which results in increased abundance of Malondialdehyde, in Myocytes, Cardiac, Cells, Cultured (PMID 36639017)
- [Doxorubicin results in increased detection of oxidative stress] which results in increased abundance of Malondialdehyde, in Serum (PMID 33882726, 38651543)
- [Doxorubicin results in increased detection of oxidative stress] which results in increased abundance of Malondialdehyde, in Kidney (PMID 36988379, 37840533, 39029857)
- [Doxorubicin results in increased detection of oxidative stress] which results in increased abundance of Malondialdehyde, in Myocardium (PMID 33882726)
- [Doxorubicin results in increased detection of oxidative stress] which results in increased abundance of Malondialdehyde, in Myocytes, Cardiac, Cell Line (PMID 39089415)
- [Doxorubicin results in increased detection of oxidative stress] which results in increased abundance of Nitric Oxide, in Heart (PMID 34635025)
- [Doxorubicin results in increased detection of oxidative stress] which results in increased abundance of Nitrites, in Kidney (PMID 37840533)
- [Doxorubicin results in increased detection of oxidative stress] which results in increased abundance of Nitrites, in Serum (PMID 38651543)
- [Doxorubicin results in increased detection of oxidative stress] which results in increased abundance of Nitrites, in Heart (PMID 38997059)
- [Doxorubicin results in increased detection of oxidative stress] which results in increased abundance of Nitrogen Oxides, in Heart (PMID 34427160)
- [Doxorubicin results in increased detection of oxidative stress] which results in increased abundance of Reactive Oxygen Species, in Myocytes, Cardiac, Cell Line (PMID 39089415)
- [Doxorubicin results in increased detection of oxidative stress] which results in increased abundance of Reactive Oxygen Species, in Heart (PMID 39214269)
- [Doxorubicin results in increased detection of oxidative stress] which results in increased abundance of Thiobarbituric Acid Reactive Substances, in Heart, Mitochondria (PMID 34605098)
- [Doxorubicin results in increased detection of oxidative stress] which results in increased secretion of Malondialdehyde, in Myocytes, Cardiac, Cells, Cultured (PMID 34105389)
- [Doxorubicin results in increased detection of oxidative stress] which results in increased superoxide dismutase activity, in Kidney (PMID 39043266)
- [Fenofibrate co-treated with Pioglitazone] inhibits the reaction [[Doxorubicin results in increased detection of oxidative stress] which results in increased abundance of 8-Hydroxy-2'-Deoxyguanosine], in Kidney (PMID 36988379)
- Fenofibrate inhibits the reaction [[Doxorubicin results in increased detection of oxidative stress] which results in decreased abundance of Glutathione], in Kidney (PMID 36988379)
- Fenofibrate inhibits the reaction [[Doxorubicin results in increased detection of oxidative stress] which results in increased abundance of 8-Hydroxy-2'-Deoxyguanosine], in Kidney (PMID 36988379)
- Fenofibrate inhibits the reaction [[Doxorubicin results in increased detection of oxidative stress] which results in increased abundance of Malondialdehyde], in Kidney (PMID 36988379)
- Fenofibrate promotes the reaction [Pioglitazone inhibits the reaction [[Doxorubicin results in increased detection of oxidative stress] which results in decreased abundance of Glutathione]], in Kidney (PMID 36988379)
- Fenofibrate promotes the reaction [Pioglitazone inhibits the reaction [[Doxorubicin results in increased detection of oxidative stress] which results in increased abundance of Malondialdehyde]], in Kidney (PMID 36988379)
- hesperetin inhibits the reaction [[Doxorubicin results in increased detection of oxidative stress] which results in increased abundance of 4-hydroxy-2-nonenal], in Testis (PMID 34933056)
- hesperetin inhibits the reaction [[Doxorubicin results in increased detection of oxidative stress] which results in increased abundance of 8-Hydroxy-2'-Deoxyguanosine], in Testis (PMID 34933056)
- Lithium Chloride inhibits the reaction [citronellal inhibits the reaction [[Doxorubicin results in increased detection of oxidative stress] which results in decreased abundance of Glutathione]], in Heart (PMID 34813134)
- Lithium Chloride inhibits the reaction [citronellal inhibits the reaction [[Doxorubicin results in increased detection of oxidative stress] which results in increased abundance of Malondialdehyde]], in Heart (PMID 34813134)
- MALT1 protein inhibits the reaction [Micafungin inhibits the reaction [[Doxorubicin results in increased detection of oxidative stress] which results in decreased abundance of Glutathione]], in Myocytes, Cardiac, Cell Line (PMID 39089415)
- MALT1 protein inhibits the reaction [Micafungin inhibits the reaction [[Doxorubicin results in increased detection of oxidative stress] which results in increased abundance of Hydrogen Peroxide]], in Myocytes, Cardiac, Cell Line (PMID 39089415)
- MALT1 protein inhibits the reaction [Micafungin inhibits the reaction [[Doxorubicin results in increased detection of oxidative stress] which results in increased abundance of Malondialdehyde]], in Myocytes, Cardiac, Cell Line (PMID 39089415)
- MALT1 protein inhibits the reaction [Micafungin inhibits the reaction [[Doxorubicin results in increased detection of oxidative stress] which results in increased abundance of Reactive Oxygen Species]], in Myocytes, Cardiac, Cell Line (PMID 39089415)
- Micafungin inhibits the reaction [[Doxorubicin results in increased detection of oxidative stress] which results in decreased abundance of Glutathione], in Myocytes, Cardiac, Cell Line (PMID 39089415)
- Micafungin inhibits the reaction [[Doxorubicin results in increased detection of oxidative stress] which results in increased abundance of Hydrogen Peroxide], in Myocytes, Cardiac, Cell Line (PMID 39089415)
- Micafungin inhibits the reaction [[Doxorubicin results in increased detection of oxidative stress] which results in increased abundance of Malondialdehyde], in Myocytes, Cardiac, Cell Line (PMID 39089415)
- Micafungin inhibits the reaction [[Doxorubicin results in increased detection of oxidative stress] which results in increased abundance of Reactive Oxygen Species], in Myocytes, Cardiac, Cell Line (PMID 39089415)
- necrostatin-1 inhibits the reaction [[Doxorubicin affects detection of oxidative stress] which results in increased abundance of Malondialdehyde], in Heart (PMID 35137609)
- OTUD7B protein inhibits the reaction [[Doxorubicin results in increased detection of oxidative stress] which results in increased abundance of Malondialdehyde], in Myocytes, Cardiac, Cells, Cultured (PMID 36639017)
- OTUD7B protein promotes the reaction [[Doxorubicin results in increased detection of oxidative stress] which results in decreased abundance of Glutathione], in Myocytes, Cardiac, Cells, Cultured (PMID 36639017)
- Phosphocreatine inhibits the reaction [[Doxorubicin results in increased detection of oxidative stress] which results in decreased abundance of Glutathione], in Kidney (PMID 39043266)
- Phosphocreatine inhibits the reaction [[Doxorubicin results in increased detection of oxidative stress] which results in increased abundance of Malondialdehyde], in Kidney (PMID 39043266)
- Phosphocreatine inhibits the reaction [[Doxorubicin results in increased detection of oxidative stress] which results in increased superoxide dismutase activity], in Kidney (PMID 39043266)
- Pioglitazone inhibits the reaction [[Doxorubicin results in increased detection of oxidative stress] which results in decreased abundance of Glutathione], in Kidney (PMID 36988379)
- Pioglitazone inhibits the reaction [[Doxorubicin results in increased detection of oxidative stress] which results in increased abundance of 8-Hydroxy-2'-Deoxyguanosine], in Kidney (PMID 36988379)
- Pioglitazone inhibits the reaction [[Doxorubicin results in increased detection of oxidative stress] which results in increased abundance of Malondialdehyde], in Kidney (PMID 36988379)
- Pioglitazone promotes the reaction [Fenofibrate inhibits the reaction [[Doxorubicin results in increased detection of oxidative stress] which results in decreased abundance of Glutathione]], in Kidney (PMID 36988379)
- Pioglitazone promotes the reaction [Fenofibrate inhibits the reaction [[Doxorubicin results in increased detection of oxidative stress] which results in increased abundance of Malondialdehyde]], in Kidney (PMID 36988379)
- puag-haad inhibits the reaction [[Doxorubicin results in increased detection of oxidative stress] which results in decreased abundance of Glutathione], in Heart (PMID 38997059)
- puag-haad inhibits the reaction [[Doxorubicin results in increased detection of oxidative stress] which results in increased abundance of Malondialdehyde], in Heart (PMID 38997059)
- puag-haad inhibits the reaction [[Doxorubicin results in increased detection of oxidative stress] which results in increased abundance of Nitrites], in Heart (PMID 38997059)
- SIRT1 protein affects the reaction [[Doxorubicin results in increased detection of oxidative stress] which results in increased abundance of Malondialdehyde], in Myocardium, Cell Line (PMID 37030624)
- vinpocetine inhibits the reaction [[Doxorubicin results in increased detection of oxidative stress] which results in decreased abundance of Glutathione], in Heart (PMID 36270296)
- vinpocetine inhibits the reaction [[Doxorubicin results in increased detection of oxidative stress] which results in increased abundance of Malondialdehyde], in Heart (PMID 36270296)
- Vitamin E inhibits the reaction [[Doxorubicin results in increased detection of oxidative stress] which results in decreased abundance of Glutathione], in Heart (PMID 38997059)
- Vitamin E inhibits the reaction [[Doxorubicin results in increased detection of oxidative stress] which results in increased abundance of Malondialdehyde], in Heart (PMID 38997059)
- Vitamin E inhibits the reaction [[Doxorubicin results in increased detection of oxidative stress] which results in increased abundance of Nitrites], in Heart (PMID 38997059)
